# conserved hypothetical protein (PA3564); also called yjjV

Organism: Pseudomonas aeruginosa PAO1
Location: Cytoplasmic
Specific function: endodeoxyribonuclease activity, producing 5'-phosphomonoesters